Pathway figure: Proposed biosynthetic pathway to ibogaine in T
Paper: Cytochrome P450 and O-methyltransferase catalyze the final steps in the biosynthesis of the anti-addictive alkaloid ibogaine from Tabernanthe iboga. Scott C. Farrow, et al. J Biol Chem. 2018 Sep 7;293(36):13821-13833. PMC6130943, F2

Caption: Proposed biosynthetic pathway to ibogaine in T. iboga. Tryptophan and geranyl diphosphate undergo multiple transformations (multiple arrows) to yield strictosidine, which undergoes multiple transformations (multiple arrows) to yield the hypothesized reactive intermediate dehydrosecodine. In iboga, dehydrosecodine is thought to undergo cyclization to form the (−)-ibogan scaffold and eventually (−)-coronaridine. Net decarboxylation of coronaridine yields ibogamine, which can then undergo 10- hydroxylation and 10-O-methylation to yield ibogaine. The pathway could also bifurcate through voacangine, whereby net decarboxylation of voacangine could lead to ibogaine. Percentages and arrow thickness indicate the relative activity of I10H and N10OMT for different substrate in the pathway, underscoring the potential routes to ibogaine. Red arrows represent the steps that are the focus of this study.
